Multi-organ metastasis as destination for breast cancer cells guided by biomechanical architecture
Multi-organ metastasis as destination for breast cancer cells guided by biomechanical architecture. Qiushi Lin, et al. Am J Cancer Res. 2021;11(6):2537-2567. PMC8263653, F14

Hypothesized molecular mechanisms underlying prooncogenic properties of ASPH-SRC axis. ASPH promotes breast cancer progression through activating SRC signaling pathway, thus initiating invadopodia function/ECM degradation, and consequently forming metastatic colonization at distant organs.

Possible Homo sapiens genes, matched automatically to the figure's text: INS, ASPH, ADAM10, ADAM9, ADAM12, ADAM15, SRC
Possible Mus musculus genes, matched automatically to the figure's text: Asph, Adam10, Adam9, Adam12, Adam15, Src
